HIR histone chaperone complex, UBN2 variant
Organism: Homo sapiens
Complex Portal accession: CPX-26574
Also called: HIRA complex

Histone chaperone complex which promotes nucleosome assembly. Cooperates with the ASF1A (Q9Y294) co-chaperone to deposit histone (H3/H4)2 tetramers on DNA for replication-independent chromatin assembly. It is currently believed that ASF1A delivers histone H3.3/H4 dimers to a HIRA/UBN complex, H3.3/H4 tetramerization drives the association of two HIRA/UBN subunits, and histone binding to DNA drives release of ASF1A and subsequent histone deposition. The complex regulates H3.3 deposition within transcriptionally active chromatin at genes, promoters, and enhancer elements.

Gene Ontology: HIR complex (GO:0000417); nucleosome assembly (GO:0006334); histone chaperone activity (GO:0140713); regulation of chromatin organization (GO:1902275)

Components:
HIRA (Protein HIRA, UniProt P54198), 3 copies
UBN2 (Ubinuclein-2, UniProt Q6ZU65)
CABIN1 (Calcineurin-binding protein cabin-1, UniProt Q9Y6J0), 2 copies

hu.MAP: huMAP3_01912.1
Evidence: biological system reconstruction evidence based on inference from background scientific knowledge used in manual assertion (ECO:0005547)
References: PMID 30082790, PMID 39059488